# GHRHR
Organism: Homo sapiens
Identifier: Q02643
Protein name: Growth hormone-releasing hormone receptor

Regulation collected from pathway and interaction resources:
1. GHRH (Somatoliberin) activates GHRHR [CellCall, CellChatDB, CellPhoneDB, CellTalkDB, Fantom5, Guide2Pharma, HINT, HPMR, HPRD, KEGG, KEGG-MEDICUS, Ramilowski2015, STRING, Wang, connectomeDB2020, iTALK, scConnect; PMID 76804131333056, 26917260, 7680413, 1333056, 10537133, 33060564, 34599099, 133]
2. GHRL (Appetite-regulating hormone) acts on GHRHR [CellPhoneDB, CellTalkDB, Cellinker, Fantom5, HPRD, Ramilowski2015, iTALK; PMID 10461027]
3. ESR1 (Estrogen receptor) induces transcription of GHRHR [ExTRI, NTNU.Curated; PMID 8625613]

Intercellular roles and location: cell surface, extracellular, intracellular, plasma membrane, plasma membrane transmembrane, receptor, transmembrane